# Inhbb
Organism: Mus musculus
Protein name: Inhibin beta B chain

Receptors in cell-cell communication lists:
Acvr1 (Activin receptor type-1): listed by Baccin 2020, Cain 2020, ConnectomeDB2025, Ding 2016, NicheNet v1, OmniPath ligrecextra, Skelly 2018, Yuzwa 2016; inferred from the human pair; stimulation; Cytokine; secreted ligand; curators' verdict: not expressed; PMID 32515349, 11266516
Acvr1c (Activin receptor type-1C): listed by Baccin 2020, Cain 2020, CellTalkDB, ConnectomeDB2025, NicheNet v1, OmniPath ligrecextra, Skelly 2018, Yuzwa 2016; inferred from the human pair; predicted; stimulation; Cytokine; secreted ligand; curators' verdict: not expressed; PMID 15196700
Acvr2a (Activin receptor type-2A): listed by Baccin 2020, Cain 2020, CellTalkDB, ConnectomeDB2025, NicheNet v1, OmniPath ligrecextra, Skelly 2018, Yuzwa 2016; inferred from the human pair; stimulation; Cytokine; secreted ligand; curators' verdict: not expressed; PMID 12466190, 15196700, 28126904, 35643319, 9872992, 11266516, 33961781
Acvr2b (Activin receptor type-2B): listed by Baccin 2020, Cain 2020, CellTalkDB, ConnectomeDB2025, NicheNet v1, OmniPath ligrecextra, Skelly 2018, Yuzwa 2016; inferred from the human pair; stimulation; Cytokine; secreted ligand; curators' verdict: not expressed; PMID 9202237
Acvr1b (Activin receptor type-1B): listed by Baccin 2020, Cain 2020, ConnectomeDB2025, NicheNet v1, OmniPath ligrecextra, Skelly 2018, Yuzwa 2016; inferred from the human pair; stimulation; Cytokine; secreted ligand; curators' verdict: not expressed; PMID 11266516, 15196700, 12032389
Smad3 (SMAD family member 3): listed by LIANA mouse consensus, OmniPath ligrecextra; PMID 32196115
Acvr1b+Acvr2a: listed by CellChatDB v2; ACTIVIN signalling; secreted signaling; KEGG: mmu04350
Acvr1b+Acvr2b: listed by CellChatDB v2; ACTIVIN signalling; secreted signaling; KEGG: mmu04350
Acvr1c+Acvr2a: listed by CellChatDB v2; ACTIVIN signalling; secreted signaling; KEGG: mmu04350
Acvr1c+Acvr2b: listed by CellChatDB v2; ACTIVIN signalling; secreted signaling; KEGG: mmu04350
Bmpr2 (Bone morphogenetic protein receptor type-2): listed by ConnectomeDB2025; inferred from the human pair; PMID 28126904, 35643319
Cfc1 (Cryptic protein): listed by LIANA mouse consensus
Gdf1 (Embryonic growth/differentiation factor 1): listed by OmniPath ligrecextra; inhibition
Gdf3 (Growth/differentiation factor 3): listed by OmniPath ligrecextra; inhibition
Igsf1 (Immunoglobulin superfamily member 1): listed by NicheNet v1; predicted
Nodal (Nodal): listed by OmniPath ligrecextra; inhibition
Q91YU7: listed by OmniPath ligrecextra; inhibition
Tgfb1 (Transforming growth factor beta-1 proprotein): listed by OmniPath ligrecextra; inhibition
Tgfb2 (Transforming growth factor beta-2 proprotein): listed by OmniPath ligrecextra; inhibition
Tgfbr3 (Transforming growth factor beta receptor type 3): listed by ConnectomeDB2025; inferred from the human pair; PMID 10746731
Tgfbr3l (Transforming growth factor-beta receptor type 3-like protein): listed by ConnectomeDB2025; inferred from the human pair; PMID 34910520